Biotin biosynthesis in Bacillus licheniformis (strain ATCC 14580 / DSM 13 / JCM 2505 / CCUG 7422 / NBRC 12200 / NCIMB 9375 / NCTC 10341 / NRRL NRS-1264 / Gibson 46)

Class: Cofactor biosynthesis

Member: Putative 8-amino-7-oxononanoate synthase, gene bioF (BLi00768), UniProt Q65ML1, EC 2.3.1.47
  6-carboxyhexanoyl-[ACP] + L-alanine + H(+) = (8S)-8-amino-7-oxononanoate + holo-[ACP] + CO2 [RHEA:42288]
  Cofactors: pyridoxal 5'-phosphate
  Function: Catalyzes the decarboxylative condensation of pimeloyl-[acyl-carrier protein] and L-alanine to produce 8-amino-7-oxononanoate (AON), [acyl-carrier protein], and carbon dioxide.

Sub-pathway: biotin from 7,8-diaminononanoate
Step 1 of 2: ATP-dependent dethiobiotin synthetase BioD, gene bioD (BLi00769), UniProt Q65ML0, EC 6.3.3.3
  (7R,8S)-7,8-diammoniononanoate + CO2 + ATP = (4R,5S)-dethiobiotin + ADP + phosphate + 3 H(+) [RHEA:15805]
  Cofactors: Mg(2+)
  Location: Cytoplasm
  Function: Catalyzes a mechanistically unusual reaction, the ATP-dependent insertion of CO2 between the N7 and N8 nitrogen atoms of 7,8-diaminopelargonic acid (DAPA, also called 7,8-diammoniononanoate) to form a ureido ring.
  Evidence for the pathway: by sequence model
Step 2 of 2: Biotin synthase, gene bioB (BLi00770), UniProt Q65MK9, EC 2.8.1.6
  (4R,5S)-dethiobiotin + (sulfur carrier)-SH + 2 reduced [2Fe-2S]-[ferredoxin] + 2 S-adenosyl-L-methionine = (sulfur carrier)-H + biotin + 2 5'-deoxyadenosine + 2 L-methionine + 2 oxidized [2Fe-2S]-[ferredoxin] [RHEA:22060]
  Cofactors: [4Fe-4S] cluster, [2Fe-2S] cluster
  Evidence for the pathway: by sequence model
